Reaction: 5-hydroxykynurenamine + O2 = NH4(+) + H2O2 + quinoline-4,6-diol
Mass and charge balanced.

The same reaction in each source database:
- BiGG: Hydrogen peroxide + Ammonium + 4,6-Dihydroxyquinoline = O2 O2 + 5-Hydroxykynurenamine
- ModelSEED: O2 + 5-Hydroxykynurenamine = NH3 + H2O2 + Quinoline-4,6-diol
- VMH: O2 + 5-Hydroxykynurenamine => Hydrogen peroxide + Ammonium + 4,6-Dihydroxyquinoline

Names: 5-Hydroxykynurenamine:oxygen oxidoreductase(deaminating)(flavin-containing); 5-Hydroxykynurenamine:oxygen; R04908; oxidoreductase(deaminating)(flavin-containing); monoamine oxidase
EC numbers: 1.4.3.4 (monoamine oxidase)
Source identifiers: BiGG 5HXKYNOXDA, ModelSEED rxn03359, VMH 5HXKYNOXDA
MetaNetX MNXR95086
